It's about time; divergent circadian clocks in livers of mice and naked mole-rats
It's about time; divergent circadian clocks in livers of mice and naked mole-rats. Soumyaditya Ghosh, et al. FASEB J. ;35(5):e21590-e21590. PMC9109208, F5

Comparative circadian expression pattern of various gene families of the naked mole-rats and mice. Left panel represents the time of mRNA expression profile peaks and right panel represents the regulatory scheme of the set of concerned genes. (A) Glycolytic pathway genes; (B) Gluconeogenesis pathway genes; (C) Anaerobic glucose metabolism genes; and (D) Clock genes

Candidate Homo sapiens genes, from OCR of the figure and alias matching: PER1, NR1D1, NR1D2, PER2, CRY2, SLC2A5, CRY1, PER3, DBP, GCK, BMAL1, CLOCK, KHK
